PLA2G2F (Homo sapiens): relations recorded in KEGG
These relations were computed from reaction records, so a cited paper may support only one of the underlying steps.

PLA2G2F catalyses a step that follows the step catalysed by ACAA1; ACOT12; ACOT4; AWAT2; CPT1A; CPT1B; CPT1C; CPT2; DLAT; ELOVL6; GCAT; GNPNAT1; LRAT; PIGG; SOAT1.
PLA2G2F catalyses a step that precedes the step catalysed by AACS; AASDHPPT; ACAA1; ACER3; ALDH3A1; ALDH3A2; AWAT2; CPT1A; CPT1B; CPT1C; CPT2; DLAT; ELOVL6; GCAT; LRAT; SOAT1.